Pathway figure: Model depicting direct and indirect regulation of clock output genes involved in conidiation
Paper: Distinct Signaling Pathways from the Circadian Clock Participate in Regulation of Rhythmic Conidiospore Development in Neurospora crassa. Alejandro Correa, et al. Eukaryot Cell. 2002 Apr;1(2):273-280. PMC118037, F6
Text mining of the figure suggests these Homo sapiens genes: CSP1, CSP2, CLOCK

Caption: Model depicting direct and indirect regulation of clock output genes involved in conidiation. (See the text for a full explanation of the developmental pathway and the clock-regulated events.) Once a day, the endogenous circadian clock signals the production of aerial hyphae from vegetative hyphae (solid arrow). Independent of the time of day, exogenous environmental signals can trigger the same event (dashed arrow). Both pathways eventually lead to the production of conidia. Conidia are formed by budding of the aerial hyphae involving the formation of minor constriction chains, requiring the products of acon-2 and fld, and major constriction chains, requiring the products of fl and acon-3. The csp-1 and csp-2 genes are required for conidial separation. The genes shown to be regulated by the clock independent of the developmental pathway are linked to the clock by solid arrows. The epistatic relationships between the key developmental regulators and developmentally induced genes (, , ) are depicted by dashed arrows. Rhythmic fl expression requires its upstream developmental regulator, ACON-2 (shown as a heavy solid arrow). A solid line was not drawn to acon-2, since it is not known if acon-2 is rhythmically expressed. The fl gene is shown to act during the production of aerial hyphae and after the formation of minor constriction chains.
